Perturbation of cholesterol and glutathione homeostasis leading to hepatotoxicity: Integrated multi-OMICS approach for building AOP
Adverse outcome pathway 209, AOP-Wiki. Short name: Cholesterol and glutathione leading to hepatotoxicity: Multi-OMICS approach

Abstract:
The system toxicology approach using ‘multi-OMICS-profiling-techniques’ (transcriptomics, proteomics and metabolomics) have proven to be robust tool for unraveling complex molecular machinery underlying various physiological, as well as, pathophysiological processes and have been successfully utilized in various fields including stress biology and toxicology. The application of multi-OMICS approaches are gaining acceptance in the regulatory community to provide information on a chemical’s hazard and risks though their mode-of-action (MOA), however, its utility in a AOP building context are still limited. This AOP is constituted the MIE as sterol regulatory element binding transcription factor 2 (SREBF2) gene activation and repressions of glutathione synthetase (GSS) and glutathione S-transferases (GSTA1, GSTA2, GSTA3, GSTA5) genes and the KEs as perturbation of cholesterol, though up regulated unsaturated fatty acid concentration, and glutathione homeostasis leading to oxidative stress, DNA damage and AO as hepatotoxicity (HepG2 cell death).

Events in order:
1. Key event: Up Regulation, SREBF2 [cellular level]
2. Key event: Down Regulation, GSS and GSTs gene [cellular level]
3. Key event: Up Regulation, Unsaturated fatty acid [cellular level]
4. Key event: Glutathione synthesis [cellular level]
5. Key event: Glutathione homeostasis [cellular level]
6. Key event: Activation, 3-hydroxy-3-methylglutaryl-CoA reductase gene [cellular level]
7. Key event: Perturbation of cholesterol [cellular level]
8. Adverse outcome: Hepatotoxicity [cellular level]

Causal links:
- Up Regulation, SREBF2 leads to Up Regulation, Unsaturated fatty acid (adjacent)
- Down Regulation, GSS and GSTs gene leads to Glutathione synthesis (adjacent)
- Down Regulation, GSS and GSTs gene leads to Glutathione homeostasis (adjacent)
- Up Regulation, Unsaturated fatty acid leads to Perturbation of cholesterol (adjacent)
- Glutathione synthesis leads to Activation, 3-hydroxy-3-methylglutaryl-CoA reductase gene (adjacent)
- Glutathione homeostasis leads to Hepatotoxicity (adjacent)
- Activation, 3-hydroxy-3-methylglutaryl-CoA reductase gene leads to Perturbation of cholesterol (adjacent)
- Perturbation of cholesterol leads to Hepatotoxicity (adjacent)

Prototypical stressors: Silica nanoparticles

Life stages: All life stages
Sex: Unspecific